A KEGG ortholog group

Pathways:
- Homologous recombination (map03440)

Diseases:
- Familial breast-ovarian cancer (H02531)

Functional classification:
- KEGG Orthology (KO) > Brite Hierarchies > Protein families: genetic information processing > DNA repair and recombination proteins
- DNA repair and recombination proteins > Eukaryotic type > DSBR (double strand breaks repair) > HR (homologous recombination) > RecA family proteins

The ortholog described above: RAD51-like protein 3
KEGG ortholog K10871
Symbol: RAD51L3, RAD51D

Genes in model organisms:
- Homo sapiens (human): RAD51D
- Mus musculus (house mouse): Rad51d
- Drosophila melanogaster (fruit fly): Rad51D
- Arabidopsis thaliana (thale cress): RAD51D
- Rattus norvegicus (rat): Rad51d
- Danio rerio (zebrafish): rad51d
- Oryza sativa japonica (Japanese rice): 4346376

References:
- Masson JY et al. Identification and purification of two distinct complexes containing the five RAD51 paralogs. Genes Dev 15:3296-307 (2001) doi:10.1101/gad.947001
- Liu N et al. Involvement of Rad51C in two distinct protein complexes of Rad51 paralogs in human cells. Nucleic Acids Res 30:1009-15 (2002) doi:10.1093/nar/30.4.1009
